MNXR154270: Acyl-CoA: diacylglycerol acyltransferase (16:1(9Z)/20:5(5Z,8Z,11Z,14Z,17Z)/20:4(5Z,8Z,11Z,14Z))

Reaction: 1,2-Diacyl-sn-glycerol(16:1(9Z)/20:5(5Z,8Z,11Z,14Z,17Z)) + (5Z,8Z,11Z,14Z)-eicosatetraenoyl-CoA = Triacylglycerol (16:1(9Z)/20:5(5Z,8Z,11Z,14Z,17Z)/20:4(5Z,8Z,11Z,14Z)) + CoA
Not balanced or not checked.
Compounds:
- 1,2-Diacyl-sn-glycerol(16:1(9Z)/20:5(5Z,8Z,11Z,14Z,17Z)) (MNXM1091529; biggM:12dgr1619Z205n3)
- (5Z,8Z,11Z,14Z)-eicosatetraenoyl-CoA (MNXM1104493; chebi:57368), C41H62N7O17P3S, charge -4, SMILES CCCCC/C=C\C/C=C\C/C=C\C/C=C\CCCC(=O)SCCNC(=O)CCNC(=O)[C@H](O)C(C)(C)COP(=O)([O-])OP(=O)([O-])OC[C@H]1O[C@@H](N2C=NC3=C2N=CN=C3N)[C@H](O)[C@@H]1OP(=O)([O-])[O-]
- Triacylglycerol (16:1(9Z)/20:5(5Z,8Z,11Z,14Z,17Z)/20:4(5Z,8Z,11Z,14Z)) (MNXM1094209; biggM:tag1619Z205n3204n6)
- CoA (MNXM727276; chebi:57287), C21H32N7O16P3S, charge -4, SMILES CC(C)(COP(=O)([O-])OP(=O)([O-])OC[C@H]1O[C@@H](N2C=NC3=C2N=CN=C3N)[C@H](O)[C@@H]1OP(=O)([O-])[O-])[C@@H](O)C(=O)NCCC(=O)NCCS

The same reaction in each source database:
- BiGG ACOADAGAT_HDE_EPA_ARA_c (Acyl-CoA: diacylglycerol acyltransferase (16:1(9Z)/20:5(5Z,8Z,11Z,14Z,17Z)/20:4(5Z,8Z,11Z,14Z))): Coenzyme A + Triacylglycerol (16:1(9Z)/20:5(5Z,8Z,11Z,14Z,17Z)/20:4(5Z,8Z,11Z,14Z)) = C20:4-CoA + 1,2-Diacyl-sn-glycerol(16:1(9Z)/20:5(5Z,8Z,11Z,14Z,17Z))
